Text mining of the figure suggests these Homo sapiens genes: ALK, MMP7, CTNNB1, APC, RIPK2, MYC, MAX, FZD2, STAT3, ABI1, PTEN, BRAF
Text mining of the figure suggests these Mus musculus genes: Alk, Mmp7, Ctnnb1, Apc, Ripk2, Myc, Max, Fzd2, Stat3, Abi1, Pten, Braf

Caption: Summary of PCa knockout models driven by MYC and Wnt signaling pathways. Myc family oncoproteins, including c-Myc, N-Myc, and L-Myc, function as growth-promoting transcription factors when expressed in a deregulated fashion. Myc proteins form homodimers with themselves, or as heterodimers with other proteins that share similar structures, before associating with specific DNA response elements. Max, whose levels are increased through the actions of the PI3K pathway, is one protein that associates with Myc. Together, Myc and Max promote advance through the cell cycle by stimulating Cyclin D2/CDK4 and inhibiting p27Kip1. In canonical Wnt signaling, Wnt binds to the Frizzled receptor family, and the β-catenin destruction complex (which includes Axin, APC, and GSK-3β) is inhibited. The levels of β-catenin accumulate, and β-catenin complexes with DNA binding proteins termed Tcf/Lef, which together enable expression of genes that favor cell survival and proliferation. In non-canonical Wnt signaling, STAT3 (signal transducer and activator of transcription 3) is activated in response to the binding of Wnt to Frizzled receptors. Proteins such as Abi1 inhibit STAT3 from entering the nucleus and acting as an oncogenic transcription factor []. Created with BioRender.com.
Paper: In Vivo Models for Prostate Cancer Research. Robert Adamiecki, et al. Cancers (Basel). 2022 Nov;14(21):5321. PMC9654339, F5
Pathway figure: In Vivo Models for Prostate Cancer Research
